Organism: Halorhodospira halophila (strain DSM 244 / SL1) (Ectothiorhodospira halophila (strain DSM 244 / SL1))

Member: D-alanine--D-alanine ligase, gene ddl (Hhal_2088), UniProt A1WYU0, EC 6.3.2.4
  2 D-alanine + ATP = D-alanyl-D-alanine + ADP + phosphate + H(+) [RHEA:11224]
  Cofactors: Mg(2+), Mn(2+)
  Location: Cytoplasm
  Evidence for the pathway: by sequence model
Member: Probable peptidoglycan glycosyltransferase FtsW, gene ftsW (Hhal_2092), UniProt A1WYU4, EC 2.4.99.28
  [GlcNAc-(1->4)-Mur2Ac(oyl-L-Ala-gamma-D-Glu-L-Lys-D-Ala-D-Ala)](n)-di-trans,octa-cis-undecaprenyl diphosphate + beta-D-GlcNAc-(1->4)-Mur2Ac(oyl-L-Ala-gamma-D-Glu-L-Lys-D-Ala-D-Ala)-di-trans,octa-cis-undecaprenyl diphosphate = [GlcNAc-(1->4)-Mur2Ac(oyl-L-Ala-gamma-D-Glu-L-Lys-D-Ala-D-Ala)](n+1)-di-trans,octa-cis-undecaprenyl diphosphate + di-trans,octa-cis-undecaprenyl diphosphate + H(+) [RHEA:23708]
  Location: Cell inner membrane; Multi-pass membrane protein
  Function: Peptidoglycan polymerase that is essential for cell division.
  Evidence for the pathway: by sequence model
Member: Phospho-N-acetylmuramoyl-pentapeptide-transferase, gene mraY (Hhal_2094), UniProt A1WYU6, EC 2.7.8.13
  UDP-N-acetyl-alpha-D-muramoyl-L-alanyl-gamma-D-glutamyl-meso-2,6-diaminopimeloyl-D-alanyl-D-alanine + di-trans,octa-cis-undecaprenyl phosphate = di-trans,octa-cis-undecaprenyl diphospho-N-acetyl-alpha-D-muramoyl-L-alanyl-D-glutamyl-meso-2,6-diaminopimeloyl-D-alanyl-D-alanine + UMP [RHEA:28386]
  Cofactors: Mg(2+)
  Location: Cell inner membrane; Multi-pass membrane protein
  Function: Catalyzes the initial step of the lipid cycle reactions in the biosynthesis of the cell wall peptidoglycan: transfers peptidoglycan precursor phospho-MurNAc-pentapeptide from UDP-MurNAc-pentapeptide onto the lipid carrier undecaprenyl phosphate, yielding undecaprenyl-pyrophosphoryl-MurNAc-pentapeptide, known as lipid I.
  Evidence for the pathway: by sequence model
Member: UDP-N-acetylglucosamine 1-carboxyvinyltransferase, gene murA (Hhal_2114), UniProt A1WYW6, EC 2.5.1.7
  phosphoenolpyruvate + UDP-N-acetyl-alpha-D-glucosamine = UDP-N-acetyl-3-O-(1-carboxyvinyl)-alpha-D-glucosamine + phosphate [RHEA:18681]
  Location: Cytoplasm
  Function: Cell wall formation. Adds enolpyruvyl to UDP-N-acetylglucosamine.
  Evidence for the pathway: by sequence model
Member: UDP-N-acetylmuramate--L-alanine ligase, gene murC (Hhal_2090), UniProt A1WYU2, EC 6.3.2.8
  UDP-N-acetyl-alpha-D-muramate + L-alanine + ATP = UDP-N-acetyl-alpha-D-muramoyl-L-alanine + ADP + phosphate + H(+) [RHEA:23372]
  Location: Cytoplasm
  Evidence for the pathway: by sequence model
Member: UDP-N-acetylglucosamine--N-acetylmuramyl-(pentapeptide) pyrophosphoryl-undecaprenol N-acetylglucosamine transferase, gene murG (Hhal_2091), UniProt A1WYU3, EC 2.4.1.227
  di-trans,octa-cis-undecaprenyl diphospho-N-acetyl-alpha-D-muramoyl-L-alanyl-D-glutamyl-meso-2,6-diaminopimeloyl-D-alanyl-D-alanine + UDP-N-acetyl-alpha-D-glucosamine = di-trans,octa-cis-undecaprenyl diphospho-[N-acetyl-alpha-D-glucosaminyl-(1->4)]-N-acetyl-alpha-D-muramoyl-L-alanyl-D-glutamyl-meso-2,6-diaminopimeloyl-D-alanyl-D-alanine + UDP + H(+) [RHEA:31227]
  Location: Cell inner membrane; Peripheral membrane protein; Cytoplasmic side
  Evidence for the pathway: by sequence model

Pathway: peptidoglycan biosynthesis (cell wall biogenesis) in Halorhodospira halophila (strain DSM 244 / SL1) (Ectothiorhodospira halophila (strain DSM 244 / SL1)).
